Proparacaine Action Pathway (SMP0000403, PW000409)

Organism: Homo sapiens
Category: Metabolite Pathway / Drug Action

Description:
Proparacaine exerts its local anaesthetic effect by blocking voltage-gated sodium channels in peripheral neurons. Proparacaine diffuses across the neuronal plasma membrane in its uncharged base form. Once inside the cytoplasm, it is protonated and this protonated form enters and blocks the pore of the voltage-gated sodium channel from the cytoplasmic side. For this to happen, the sodium channel must first become active so that so that gating mechanism is in the open state. Therefore proparacaine preferentially inhibits neurons that are actively firing.

Reactions and transport:
1. Transport: Potassium [Cytoplasm] => Potassium [Extracellular Space]; transporter: Nicotinic Acetylcholine Receptor (CHRNB2, CHRNA4), Voltage Gated Potassium Channel (KCND2, KCNIP2)
2. Transport: Sodium [Extracellular Space] => Sodium [Cytoplasm]; transporter: Sodium channel (SCN10A, SCN1B), Nicotinic Acetylcholine Receptor (CHRNB2, CHRNA4)
3. Transport: Calcium [Extracellular Space] => Calcium [Cytoplasm]; transporter: L type Calcium channel (CACNA2D2, CACNB1, CACNA1A), Nicotinic Acetylcholine Receptor (CHRNB2, CHRNA4), Glutamate receptor ionotropic (GRIN3A, GRIN2A, GRIN1)
4. Transport: Norepinephrine => Norepinephrine [Extracellular Space]
5. Transport: Sodium [Extracellular Space] + Norepinephrine [Extracellular Space] => Norepinephrine + Sodium; transporter: Sodium-dependent noradrenaline transporter (SLC6A2)
6. Transport: Serotonin => Serotonin [Extracellular Space]
7. Transport: Sodium [Extracellular Space] + Serotonin [Extracellular Space] => Serotonin + Sodium; transporter: Sodium-dependent serotonin transporter (SLC6A4)
8. Transport: Sodium [Extracellular Space] + Dopamine [Extracellular Space] => Dopamine + Sodium; transporter: Sodium-dependent dopamine transporter (SLC6A3)
9. Transport: Dopamine => Dopamine [Extracellular Space]
10. Adenosine triphosphate [Neuron, Cytoplasm] + Water [Neuron, Cytoplasm] + 3 Sodium [Neuron, Cytoplasm] + 2 Potassium [Neuron, Extracellular Space] => Adenosine diphosphate [Neuron, Cytoplasm] + Phosphate [Neuron, Cytoplasm] + 3 Sodium [Neuron, Extracellular Space] + 2 Potassium [Neuron, Cytoplasm]; catalysed by Sodium/potassium ATPase (ATP1A3, ATP1A2, FXYD2, ATP1B3, ATP1A4, ATP1B2, ATP1B1, ATP1A1) in Cell Membrane; EC 3.6.3.9
11. Pro-opiomelanocortin (POMC) => Beta-endorphin (POMC); catalysed by Neuroendocrine convertase 2 (PCSK2); EC 3.4.21.94
12. Transport: Beta-endorphin (POMC) => Beta-endorphin (POMC) [Extracellular Space]

Regulation:
Activation (+): Norepinephrine activation of Alpha-1A adrenergic receptor; Alpha-1A adrenergic receptor (ADRA1A) [Cell Membrane]; Norepinephrine [Extracellular Space]
Activation (+): Dopamine activation of dopamine receptor; Dopamine [Extracellular Space]; D(1A) dopamine receptor (DRD1) [Cell Membrane]
Inhibition (-): Proparacaine inhibition of sodium channel; Sodium channel (SCN1B, SCN10A) [Cell Membrane]; Proparacaine
Activation (+): Beta-Endorphin activation of Mu-Type Receptor; Beta-endorphin (POMC) [Extracellular Space]; Mu-type opioid receptor (OPRM1) [Cell Membrane]
Activation (+): Serotonin activate of 5-hydroxytryptamine receptor 1A; 5-hydroxytryptamine receptor 1A (HTR1A) [Cell Membrane]; Serotonin [Extracellular Space]

Linked pathways:
Proparacaine inhibition of sodium channel; Beta-Endorphin activation of Mu-Type Receptor; Serotonin activate of 5-hydroxytryptamine receptor 1A; Norepinephrine activation of Alpha-1A adrenergic receptor; Dopamine activation of dopamine receptor

Proteins:
Sodium/potassium-transporting ATPase subunit alpha-3 (ATP1A3, P13637); Alpha-1A adrenergic receptor (ADRA1A, P35348); Glutamate [NMDA] receptor subunit 3A (GRIN3A, Q8TCU5); Sodium channel subunit beta-1 (SCN1B, Q07699); ATPase, (Na+)/K+ transporting, beta 4 polypeptide (B7ZKV8); Beta-endorphin (POMC, P01203); Sodium channel protein type 10 subunit alpha (SCN10A, Q9Y5Y9); Sodium/potassium-transporting ATPase subunit gamma (FXYD2, P54710); Sodium/potassium-transporting ATPase subunit beta-3 (ATP1B3, P54709); Sodium-dependent noradrenaline transporter (SLC6A2, P23975); Neuroendocrine convertase 2 (PCSK2, P16519); Neuronal acetylcholine receptor subunit alpha-4 (CHRNA4, P43681); Pro-opiomelanocortin (POMC, P01189); D(1A) dopamine receptor (DRD1, P21728); Neuronal acetylcholine receptor subunit beta-2 (CHRNB2, P17787); Sodium-dependent serotonin transporter (SLC6A4, P31645); Sodium/potassium-transporting ATPase subunit beta-1 (ATP1B1, P05026); Sodium/potassium-transporting ATPase subunit beta-2 (ATP1B2, P14415); Sodium/potassium-transporting ATPase subunit alpha-4 (ATP1A4, Q13733); Sodium/potassium-transporting ATPase subunit alpha-1 (ATP1A1, P05023); Voltage-dependent calcium channel subunit alpha-2/delta-2 (CACNA2D2, Q9NY47); Sodium-dependent dopamine transporter (SLC6A3, Q01959); Voltage-dependent P/Q-type calcium channel subunit alpha-1A (CACNA1A, O00555); Mu-type opioid receptor (OPRM1, P35372); Glutamate [NMDA] receptor subunit zeta-1 (GRIN1, Q05586); 5-hydroxytryptamine receptor 1A (HTR1A, P08908); Voltage-dependent L-type calcium channel subunit beta-1 (CACNB1, Q02641); Kv channel-interacting protein 2 (KCNIP2, Q9NS61); Glutamate [NMDA] receptor subunit epsilon-1 (GRIN2A, Q12879); Potassium voltage-gated channel subfamily D member 2 (KCND2, Q9NZV8); Sodium/potassium-transporting ATPase subunit alpha-2 (ATP1A2, P50993)

Metabolites:
Adenosine diphosphate; Adenosine triphosphate; Calcium; Dopamine; Norepinephrine; Phosphate; Potassium; Proparacaine; Serotonin; Sodium; Water

References:
PMID 19465198, PMID 8646465, PMID 9839820, PMID 16641997, PMID 21248752, PMID 7851891, PMID 19710327, PMID 29992740, PMID 11176968, PMID 10049321, PMID 8898206, PMID 1385409, PMID 1309651, PMID 7916667, PMID 9880589, PMID 10766861, PMID 10762351, PMID 9843794